Pathway figure: Insights into the Potential Mechanisms of JAK2V617F Somatic Mutation Contributing Distinct Phenotypes in Myeloproliferative Neoplasms
Paper: Insights into the Potential Mechanisms of JAK2V617F Somatic Mutation Contributing Distinct Phenotypes in Myeloproliferative Neoplasms. Panhong Gou, et al. Int J Mol Sci. 2022 Feb;23(3):1013. PMC8835324, F2

Caption: Typical and JAK2V617F induced dysregulated JAK2-STAT signaling. Normal JAK-STAT signaling is mediated by cytokines and growth factors, for instance, EPO and TPO, which maintain an ordered balance of cell proliferation and differentiation by self-renewal in HSC cell pool and are essential for normal blood cell formation (left panel). The JAK2V617F mutation causes JAK2 to be more sensitive to cytokines and consistently activates the JAK-STAT pathway. The over-activation of JAK2-STAT signaling alters the critical cell fate and leads to more progenitor cell development and further progression to MPN (right panel).
